Therapeutic potential of BMSC-derived exosomes for PF and the potential molecular mechanisms
Therapeutic Potential of Exosomes in Pulmonary Fibrosis. Linshen Xie, et al. Front Pharmacol. 2020;11:590972. PMC7746877, F2

Therapeutic potential of BMSC-derived exosomes for PF and the potential molecular mechanisms. BMSCs in the PF microenvironment can contribute to myofibroblasts formation through self-differentiation and secrete exosomes to facilitate the EMT of type II alveolar epithelial cells to promote PF. In contrast, BMSCs from healthy individuals can migrate to damaged organs to promote their repair and secrete exosomes to inhibit the EMT of type II alveolar epithelial cells via the interplay between the Wnt and TGF-β1/Smad signaling pathways. Exosomal cargos such as miRNAs can inhibit β-catenin and axin activity. Axin can negatively regulate the Wnt/β-catenin signaling pathway, inhibiting the phosphorylation of GSK3β and leading to the suppression of β-catenin degradation. β-Catenin can promote the transformation of type II alveolar epithelial cells into myofibroblasts via EMT. Finally, the downregulation of axin can inhibit the EMT of type II alveolar epithelial cells to inhibit PF. The self-differentiation of BMSCs may be mediated by miRNAs, caspase, TGF-β1, and Wnt signaling pathways.

Text mining of the figure suggests these Homo sapiens genes: RHO, CDH1, CTNNB1, APC
